EutR - Rhodobacterales
Rhodobacterales, RegPrecise 3

Biological process: Ethanolamine utilization
Effector: Ethanolamine
Regulator family: RpiR
Regulator type: Transcription factor
Genomes: Silicibacter TM1040 (8 genes); Sulfitobacter sp. EE-36 (8 genes); Roseovarius nubinhibens ISM (8 genes); Silicibacter pomeroyi DSS-3 (8 genes); Oceanicola batsensis HTCC2597 (9 genes); Rhodobacter sphaeroides 2.4.1 (8 genes); Loktanella vestfoldensis SKA53 (8 genes); Roseobacter sp. MED193 (8 genes); Roseovarius sp. 217 (8 genes); Paracoccus denitrificans PD1222 (8 genes)
Most common sites: GATGAAAGAATTTTTACAGA, TCTGTAAAAATTCTTTCATC, TGTGAAGCAAAGATTACAGA, TCTGTAATCTTTGCTTCACA, TGTGAAAACATTTTTTCAAA, TTTGAAAAAATGTTTTCACA

Regulated gene orthologs, most conserved first:
- eutA (COG3931: Predicted N-formylglutamate amidohydrolase): 10 of 10 genomes (TM1040_2787, EE36_04403, ISM_11445, SPO2603, OB2597_09009, RSP_2323, SKA53_10329, MED193_10026, ROS217_08284, Pden_4543)
- eutQ (TRAP-type ethanolamine transport system, small permease component): 10 of 10 genomes (TM1040_2786, EE36_04398, ISM_11440, SPO2604, OB2597_09004, RSP_2322, SKA53_10324, MED193_10031, ROS217_08289, Pden_4544)
- eutM (TRAP-type ethanolamine transport system, large permease component): 10 of 10 genomes (TM1040_2785, EE36_04393, ISM_11435, SPO2605, OB2597_08999, RSP_2321, SKA53_10319, MED193_10036, ROS217_08294, Pden_4545)
- eutP (TRAP-type ethanolamine transport system, periplasmic component): 10 of 10 genomes (TM1040_2784, EE36_04388, ISM_11430, SPO2606, OB2597_08994, RSP_2320, SKA53_10314, MED193_10041, ROS217_08299, Pden_4546)
- eutB (glutamine synthetase family protein): 10 of 10 genomes (TM1040_2783, EE36_04383, ISM_11425, SPO2607, OB2597_08989, RSP_2319, SKA53_10309, MED193_10046, ROS217_08304, Pden_4547)
- eutX (Aldehyde dehydrogenase (EC 1.2.1.3)): 10 of 10 genomes (TM1040_2782, EE36_04378, ISM_11420, SPO2608, OB2597_08979, RSP_2318, SKA53_10304, MED193_10051, ROS217_08309, Pden_4548)
- eutY (Alcohol dehydrogenase (EC 1.1.1.1)): 10 of 10 genomes (TM1040_2781, EE36_04373, ISM_11415, SPO2609, OB2597_08974, RSP_2317, SKA53_10299, MED193_10056, ROS217_08314, Pden_4549)
- eutR (Transcriptional regulator of ethanolamine utilization, RpiR family): 10 of 10 genomes (TM1040_2788, EE36_04408, ISM_11450, SPO2602, OB2597_09014, RSP_2324, SKA53_10334, MED193_10021, ROS217_08279, Pden_4542)
